Organism: Homo sapiens

Regulation collected from pathway and interaction resources:
NMI (N-myc-interactor) activates (majority of sources) or inhibits [this gene product] [HPRD, Lit-BM-17, SIGNOR, SPIKE; PMID 16214168, 17145710]
GSK3B (Glycogen synthase kinase-3 beta) inhibits [this gene product] [SIGNOR; PMID 26461473]
MAPK1 (Mitogen-activated protein kinase 1) activates [this gene product] [PhosphoNetworks, REACH, Sparser, Wang; PMID 29295999]
Signalling regulators without a cited paper, each activates [this gene product]: AGER, AURKB, CDK5, CDK7, CHEK2, MAPK9, NEK4, NRBP2, PAK1, PIM1, RAF1 [PhosphoNetworks, Wang]; CAMK4, CSNK1E, CSNK2A2, DDR1, FGFR4, FYN, HIPK4, PRKCI, PXK, SNRK, SRPK2, TGFBR2 [Wang]
[this gene product] ([this gene product]) induces transcription of [this gene product] [ExTRI, HTRI, HTRIdb, DoRothEA confidence D; PMID 10931919, 10938265, 16330480, 16586440, 18703590, 18786246, 23684581]
OLIG2 (Oligodendrocyte transcription factor 2) induces transcription of [this gene product] [ExTRI, GEREDB, Pavlidis2021; PMID 17098222, 20959288]
SOX9 (Transcription factor SOX-9) activates (majority of sources) or inhibits [this gene product] [ExTRI, NTNU.Curated, TRRUST, DoRothEA confidence D; PMID 15896776, 18950534]
CTNNB1 (Catenin beta-1) induces transcription of [this gene product] [TFactS; PMID 18950534]
RBPJ (Recombining binding protein suppressor of hairless) induces transcription of [this gene product] [TFactS; PMID 18950534]
Small molecules without a cited paper, each acts on [this gene product]: 42611257 [CancerDrugsDB]
Binding partners, no direction known: PAX3 [HINT, HPRD, Lit-BM-17; PMID 11029584, 12668617, 10942418]; POU3F2 [HPRD, Lit-BM-17; PMID 11029584]; [this gene product] [HPRD, Lit-BM-17; PMID 11029584]; SUMO1 [HPRD, SPIKE; PMID 16494873]; UBE2I [HINT, HPRD, Lit-BM-17, SPIKE; PMID 16494873, 29295999]

Intercellular roles and location: intracellular

Target: SOX10
Identifier: P56693
Protein name: Transcription factor SOX-10